Copper
Cavia porcellus, Comparative Toxicogenomics Database, MeSH D003300

Interactions in context:
- Copper results in increased activity of [AHR protein binds to ARNT protein] (PMID 16093525)
